Organism: Bos taurus
Type: enzyme
EC: 3.2.1.35
General function: Involved in hyalurononglucosaminidase activity
Specific function: Hydrolyzes high molecular weight hyaluronic acid to produce an intermediate-sized product which is further hydrolyzed by sperm hyaluronidase to give small oligosaccharides. Displays very low levels of activity. Associates with and negatively regulates MST1R (By similarity).

Associated metabolites
D-Glucuronic acid; Beta-N-Acetylglucosamine; Hyaluronan

Protein: Hyaluronidase-2 (gene HYAL2, UniProt Q8SQG8, BMDBP00424)